Reaction: S-Adenosyl-L-methionine + Avermectin B1a aglycone <-> S-Adenosyl-L-homocysteine + Avermectin A1a aglycone (SABIO-RK)
Pathways: Biosynthesis of 12-, 14- and 16-membered macrolides; Biosynthesis of secondary metabolites; Metabolic pathways
KEGG Reaction: R06477